Etoposide
Canis lupus familiaris, Comparative Toxicogenomics Database, MeSH D005047

Interactions in context:
- ABCC1 protein results in decreased susceptibility to Etoposide (PMID 12516967)
